Curated chemical-gene interactions, Comparative Toxicogenomics Database
Organism: Homo sapiens

The compound results in increased expression of mRNA:
- ABCC2, ANGPTL4, CCND1, CDKN1A, CYP2C19, GHR, HMOX1, IGFBP1, ODC1, UGT1A1 (PMID 39207506)
- CYP1A2, CYP2B6, CYP3A4 (PMID 18570159)
- CYP1A1 (PMID 11226373)
- UTRN (PMID 22028826)

The compound results in decreased expression of mRNA:
- ABCB1, CP, CRYAB, CYP2E1, DEFB1, FMO2, HAVCR1 (PMID 39207506)

The compound results in decreased activity of protein:
- CYP1A2, CYP2C9 (PMID 11124226)

The compound results in increased expression of protein:
- MAP1LC3B (PMID 39207506)

The compound results in increased activity of protein:
- NR1I2 (PMID 25455453)

The compound results in increased cleavage of protein:
- PARP1 (PMID 39207506)

Interactions in context:
- beta-Naphthoflavone promotes the reaction [CYP1A2 protein affects the metabolism of the compound] (PMID 10936227)
- CYP1A2 protein affects the metabolism of the compound (PMID 10936227, 12920490)
- MPO protein results in increased metabolism of the compound metabolite (PMID 21513789)

Effects on cell and tissue processes:
- the compound results in increased cell death, in Blood, Cell Line, Tumor (PMID 27099147)
- the compound results in increased developmental growth, in Musculoskeletal System (PMID 31708466)
- the compound results in increased head development, in Head (PMID 31708466)

Compound: Thiabendazole (MeSH D013827)
